VAMP2: pathway-derived functional interactions
Reactome functional interaction network. Organism: Homo sapiens.

- VAMP2 acts on [activation, same complex, shared input] LNPEP, SLC2A4.
- VAMP2 acts on [catalysis, inhibition, same complex, same reaction, shared input] STX1A.
- VAMP2 acts on [catalysis, same complex, same reaction, shared input] SNAP25.
- VAMP2 acts on [catalysis, same complex, shared input] BAG6, CPLX1, GET4, PPFIA1, PPFIA2, PPFIA3, PPFIA4, SGTA, SYT5, TSPOAP1, UBL4A.
- VAMP2 acts on [catalysis, shared input] INS.
- VAMP2 acts on and is acted on by [activation, catalysis, same complex, shared input] RIMS1, UNC13B.
- VAMP2 acts on and is acted on by [catalysis, same complex, same reaction, shared input] STX4.
- VAMP2 acts on and is acted on by [catalysis, same complex, shared input] GET3, OTOF, SNAP23.
- VAMP2 acts on and is acted on by [catalysis, shared input] ALDH3A2, CYB5A, EMD, HMOX1, SEC61B, SEC61G, SERP1, STX5, UBE2J2, VAPA.
- VAMP2 acts on and is inhibited (-) by [catalysis, inhibition, same complex, shared input] STXBP1.
- VAMP2 is acted on by [activation] APBA1, CASK, CLTRN, LIN7A, LIN7B, LIN7C, PRKCI, PRKCZ, RAB3GAP2, SFN, YWHAB, YWHAE, YWHAG, YWHAH, YWHAQ, YWHAZ.
- VAMP2 is acted on by [catalysis, same complex, shared input] SLC18A3.
- VAMP2 is functionally linked, without direction, to [activation, inhibition, same complex] SYT1.
- VAMP2 is functionally linked, without direction, to [activation, inhibition] TBC1D4.
- VAMP2 is functionally linked, without direction, to [same complex, same reaction, shared input] TRIP10.
- VAMP2 is functionally linked, without direction, to [same complex, same reaction] STXBP4.
- VAMP2 is functionally linked, without direction, to [same complex, shared input] AAK1, ACTR2, ACTR3, AMPH, AP2A1, AP2A2, AP2B1, AP2M1, AP2S1, ARPC1A, ARPC2, ARPC3, ARPC4, ARPC5, BIN1, CAMLG, CLTA, CLTB, CLTC, CLTCL1, CTTN, DNAJC6, DNM2, EPS15, FCHO1, FCHO2, FNBP1, FNBP1L, GAK, GAPVD1, GET1, HIP1, HIP1R, HSPA8, ITSN1, NECAP1, OCRL, PACSIN2, PICALM, PIK3C2A, RAB5A, REPS1, SGIP1, SH3GL2, SNX9, SYNJ1, SYNJ2, WASL.
- VAMP2 is functionally linked, without direction, to [same complex] BSN, CTBP2, DNAJC5, GAD1, GAD2, PCLO, RAB3A, SLC17A7, SLC17A8, SLC18A2, SLC32A1, SYN1, SYP.
- VAMP2 is functionally linked, without direction, to [same reaction] CALM3, RHOQ.
- VAMP2 is functionally linked, without direction, to [shared input] ASPSCR1, STXBP3.
- VAMP2 is inhibited by (-) [inhibition] ASIP.